Pathway: fatty acid beta-oxidation
Organism: Ectopseudomonas mendocina (strain ymp) (Pseudomonas mendocina)

Class: Lipid metabolism

Member: 3-ketoacyl-CoA thiolase, gene fadA (Pmen_1581), UniProt A4XSM9, EC 2.3.1.16
  an acyl-CoA + acetyl-CoA = a 3-oxoacyl-CoA + CoA [RHEA:21564]
  Location: Cytoplasm
  Function: Catalyzes the final step of fatty acid oxidation in which acetyl-CoA is released and the CoA ester of a fatty acid two carbons shorter is formed.
  Evidence for the pathway: by sequence model
Member: Fatty acid oxidation complex subunit alpha, gene fadB (Pmen_1580), UniProt A4XSM8, EC 4.2.1.17, 5.1.2.3, 5.3.3.8, 1.1.1.35
  a (3S)-3-hydroxyacyl-CoA + NAD(+) = a 3-oxoacyl-CoA + NADH + H(+) [RHEA:22432]
  a (3S)-3-hydroxyacyl-CoA = a (2E)-enoyl-CoA + H2O [RHEA:16105]
  a 4-saturated-(3S)-3-hydroxyacyl-CoA = a (3E)-enoyl-CoA + H2O [RHEA:20724]
  (3S)-3-hydroxybutanoyl-CoA = (3R)-3-hydroxybutanoyl-CoA [RHEA:21760]
  a (3Z)-enoyl-CoA = a 4-saturated (2E)-enoyl-CoA [RHEA:45900]
  a (3E)-enoyl-CoA = a 4-saturated (2E)-enoyl-CoA [RHEA:45228]
  Evidence for the pathway: by sequence model
